Left side:
- methyl beta-D-galactoside [methyl β-D-galactoside] (outside): CHEBI:17540; formula C7H14O6, charge 0; SMILES CO[C@@H]1O[C@H](CO)[C@H](O)[C@H](O)[C@H]1O
- ATP [ATP(4−)]: CHEBI:30616; formula C10H12N5O13P3, charge -4; SMILES Nc1ncnc2c1ncn2[C@@H]1O[C@H](COP(=O)([O-])OP(=O)([O-])OP(=O)([O-])[O-])[C@@H](O)[C@H]1O
- H2O [water]: CHEBI:15377; formula H2O, charge 0; SMILES O
Right side:
- methyl beta-D-galactoside [methyl β-D-galactoside] (inside): CHEBI:17540; formula C7H14O6, charge 0; SMILES CO[C@@H]1O[C@H](CO)[C@H](O)[C@H](O)[C@H]1O
- ADP [ADP(3−)]: CHEBI:456216; formula C10H12N5O10P2, charge -3; SMILES Nc1ncnc2c1ncn2[C@@H]1O[C@H](COP(=O)([O-])OP(=O)([O-])[O-])[C@@H](O)[C@H]1O
- phosphate [hydrogenphosphate]: CHEBI:43474; formula HO4P, charge -2; SMILES O=P([O-])([O-])O
- H(+) [hydron]: CHEBI:15378; formula H, charge 1; SMILES [H+]
Reaction SMILES (left to right): CO[C@@H]1O[C@H](CO)[C@H](O)[C@H](O)[C@H]1O.NC1=NC=NC2=C1N=CN2[C@@H]1O[C@H](COP(=O)([O-])OP(=O)([O-])OP(=O)([O-])[O-])[C@@H](O)[C@H]1O.[H]O[H]>>CO[C@@H]1O[C@H](CO)[C@H](O)[C@H](O)[C@H]1O.NC1=NC=NC2=C1N=CN2[C@@H]1O[C@H](COP(=O)([O-])OP(=O)([O-])[O-])[C@@H](O)[C@H]1O.O=P([O-])([O-])O.[H+]
Status: approved, transport across a membrane, chemically balanced.

Enzymes curated in Swiss-Prot (31 proteins, 30 organisms):
- Clostridium perfringens (strain 13 / Type A): mglA, Galactose/methyl galactoside import ATP-binding protein MglA (Q8XKQ2; physiological direction left-to-right; by sequence model)
- Clostridium perfringens (strain ATCC 13124 / DSM 756 / JCM 1290 / NCIMB 6125 / NCTC 8237 / Type A): mglA, Galactose/methyl galactoside import ATP-binding protein MglA (Q0TQU8; physiological direction left-to-right; by sequence model)
- Clostridium perfringens (strain SM101 / Type A): mglA, Galactose/methyl galactoside import ATP-binding protein MglA (Q0ST95; physiological direction left-to-right; by sequence model)
- Clostridium tetani (strain Massachusetts / E88): mglA, Galactose/methyl galactoside import ATP-binding protein MglA (Q896Y2; physiological direction left-to-right; by sequence model)
- Escherichia coli (strain K12): mglA, Galactose/methyl galactoside import ATP-binding protein MglA (P0AAG8; physiological direction left-to-right; curator inference; PMID:6807987)
- Escherichia coli (strain UTI89 / UPEC): mglA, Galactose/methyl galactoside import ATP-binding protein MglA (Q1R9S4; physiological direction left-to-right; by sequence model)
- Escherichia coli O157:H7: mglA, Galactose/methyl galactoside import ATP-binding protein MglA (Q8X5D9; physiological direction left-to-right; by sequence model)
- Escherichia coli O6:H1 (strain CFT073 / ATCC 700928 / UPEC): mglA, Galactose/methyl galactoside import ATP-binding protein MglA (Q8FFU7; physiological direction left-to-right; by sequence model)
- Escherichia coli O6:K15:H31 (strain 536 / UPEC): mglA, Galactose/methyl galactoside import ATP-binding protein MglA (Q0TFU2; physiological direction left-to-right; by sequence model)
- Fusobacterium nucleatum subsp. nucleatum (strain ATCC 25586 / DSM 15643 / BCRC 10681 / CIP 101130 / JCM 8532 / KCTC 2640 / LMG 13131 / VPI 4355): mglA, Galactose/methyl galactoside import ATP-binding protein MglA (Q8REE1; physiological direction left-to-right; by sequence model)
- Haemophilus influenzae (strain 86-028NP): mglA, Galactose/methyl galactoside import ATP-binding protein MglA (Q4QM77; physiological direction left-to-right; by sequence model)
- Haemophilus influenzae (strain ATCC 51907 / DSM 11121 / KW20 / Rd): mglA, Galactose/methyl galactoside import ATP-binding protein MglA (P44884; physiological direction left-to-right; by sequence model)
- Mannheimia succiniciproducens (strain KCTC 0769BP / MBEL55E): mglA, Galactose/methyl galactoside import ATP-binding protein MglA (Q65UW1; physiological direction left-to-right; by sequence model)
- Pasteurella multocida (strain Pm70): mglA, Galactose/methyl galactoside import ATP-binding protein MglA (Q9CM08; physiological direction left-to-right; by sequence model)
- Photobacterium profundum (strain SS9): mglA2, Galactose/methyl galactoside import ATP-binding protein MglA 2 (Q6LG59; physiological direction left-to-right; by sequence model); mglA1, Galactose/methyl galactoside import ATP-binding protein MglA 1 (Q6LK34; physiological direction left-to-right; by sequence model)
- Salmonella typhimurium (strain LT2 / SGSC1412 / ATCC 700720): mglA, Galactose/methyl galactoside import ATP-binding protein MglA (P23924; physiological direction left-to-right; by sequence model)
- Shigella boydii serotype 4 (strain Sb227): mglA, Galactose/methyl galactoside import ATP-binding protein MglA (Q31YV7; physiological direction left-to-right; by sequence model)
- Shigella flexneri: mglA, Galactose/methyl galactoside import ATP-binding protein MglA (P0AAG9; physiological direction left-to-right; by sequence model)
- Shigella flexneri serotype 5b (strain 8401): mglA, Galactose/methyl galactoside import ATP-binding protein MglA (Q0T2X5; physiological direction left-to-right; by sequence model)
- Shigella sonnei (strain Ss046): mglA, Galactose/methyl galactoside import ATP-binding protein MglA (Q3Z057; physiological direction left-to-right; by sequence model)
- Sodalis glossinidius (strain morsitans): mglA, Galactose/methyl galactoside import ATP-binding protein MglA (Q2NUD6; physiological direction left-to-right; by sequence model)
- Treponema denticola (strain ATCC 35405 / DSM 14222 / CIP 103919 / JCM 8153 / KCTC 15104): mglA, Galactose/methyl galactoside import ATP-binding protein MglA (Q73KK2; physiological direction left-to-right; by sequence model)
- Treponema pallidum (strain DSM 117211 / Nichols): mglA, Galactose/methyl galactoside import ATP-binding protein MglA (Q56342; physiological direction left-to-right; by sequence model)
- Vibrio cholerae serotype O1 (strain ATCC 39315 / El Tor Inaba N16961): mglA, Galactose/methyl galactoside import ATP-binding protein MglA (Q9KSD1; physiological direction left-to-right; by sequence model)
- Vibrio vulnificus (strain CMCP6): mglA, Galactose/methyl galactoside import ATP-binding protein MglA (Q8D4H4; physiological direction left-to-right; by sequence model)
- Vibrio vulnificus (strain YJ016): mglA, Galactose/methyl galactoside import ATP-binding protein MglA (Q7MG07; physiological direction left-to-right; by sequence model)
- Yersinia pestis: mglA, Galactose/methyl galactoside import ATP-binding protein MglA (Q7CHQ3; physiological direction left-to-right; by sequence model)
- Yersinia pestis bv. Antiqua (strain Antiqua): mglA, Galactose/methyl galactoside import ATP-binding protein MglA (Q1C9V1; physiological direction left-to-right; by sequence model)
- Yersinia pestis bv. Antiqua (strain Nepal516): mglA, Galactose/methyl galactoside import ATP-binding protein MglA (Q1CGT1; physiological direction left-to-right; by sequence model)
- Yersinia pseudotuberculosis serotype I (strain IP32953): mglA, Galactose/methyl galactoside import ATP-binding protein MglA (Q66C83; physiological direction left-to-right; by sequence model)

Literature: PMID:6807987, PMID:15558

These participants make up RHEA:72531: methyl beta-D-galactoside(out) + ATP + H2O = methyl beta-D-galactoside(in) + ADP + phosphate + H(+)
Cross-references: EcoCyc TRANS-RXN0-541; MetaCyc TRANS-RXN0-541
